Pathway: purine nucleotide biosynthesis
Organism: Klebsiella pneumoniae subsp. pneumoniae (strain ATCC 700721 / MGH 78578)

Class: Purine metabolism

Regulator: HTH-type transcriptional repressor PurR, gene purR (KPN78578_19660), UniProt A6TA06
  Function: Is the main repressor of the genes involved in the de novo synthesis of purine nucleotides, regulating purB, purC, purEK, purF, purHD, purL, purMN and guaBA expression. PurR is allosterically activated to bind its cognate DNA by binding the purine corepressors, hypoxanthine or guanine, thereby effecting transcription repression.
